PTPN4: pathway-derived functional interactions
Reactome functional interaction network. Organism: Homo sapiens.

- PTPN4 inhibits (-) [inhibition] TICAM2.